# TPH1+SLC6A4
Organism: Homo sapiens

Receptors in cell-cell communication lists:
HTR1A (5-hydroxytryptamine receptor 1A): listed by CellChatDB v2; 5-HT signalling; non-protein signaling; PMID 23328530
HTR1B (5-hydroxytryptamine receptor 1B): listed by CellChatDB v2; 5-HT signalling; non-protein signaling; PMID 23328530
HTR1D (5-hydroxytryptamine receptor 1D): listed by CellChatDB v2; 5-HT signalling; non-protein signaling; PMID 23328530
HTR1E (5-hydroxytryptamine receptor 1E): listed by CellChatDB v2; 5-HT signalling; non-protein signaling; PMID 23328530
HTR1F (5-hydroxytryptamine receptor 1F): listed by CellChatDB v2; 5-HT signalling; non-protein signaling; PMID 23328530
HTR2A (5-hydroxytryptamine receptor 2A): listed by CellChatDB v2; 5-HT signalling; non-protein signaling; PMID 23328530
HTR2B (5-hydroxytryptamine receptor 2B): listed by CellChatDB v2; 5-HT signalling; non-protein signaling; PMID 23328530
HTR2C (5-hydroxytryptamine receptor 2C): listed by CellChatDB v2; 5-HT signalling; non-protein signaling; PMID 23328530
HTR3A+HTR3B+HTR3C+HTR3D+HTR3E: listed by CellChatDB v2; 5-HT signalling; non-protein signaling; PMID 23328530
HTR4 (5-hydroxytryptamine receptor 4): listed by CellChatDB v2; 5-HT signalling; non-protein signaling; PMID 23328530
HTR5A (5-hydroxytryptamine receptor 5A): listed by CellChatDB v2; 5-HT signalling; non-protein signaling; PMID 23328530
HTR6 (5-hydroxytryptamine receptor 6): listed by CellChatDB v2; 5-HT signalling; non-protein signaling; PMID 23328530
HTR7 (5-hydroxytryptamine receptor 7): listed by CellChatDB v2; 5-HT signalling; non-protein signaling; PMID 23328530